Menaquinone biosynthesis in Legionella pneumophila (strain Lens)

Class: Quinol/quinone metabolism

Sub-pathway: menaquinol from 1,4-dihydroxy-2-naphthoate
Step 2 of 2: Ubiquinone/menaquinone biosynthesis C-methyltransferase UbiE, gene ubiE (lpl2818), UniProt Q5WSQ8, EC 2.1.1.163, 2.1.1.201
  a 2-demethylmenaquinol + S-adenosyl-L-methionine = a menaquinol + S-adenosyl-L-homocysteine + H(+) [RHEA:42640]
  a 2-methoxy-6-(all-trans-polyprenyl)benzene-1,4-diol + S-adenosyl-L-methionine = a 5-methoxy-2-methyl-3-(all-trans-polyprenyl)benzene-1,4-diol + S-adenosyl-L-homocysteine + H(+) [RHEA:28286]
  Function: Methyltransferase required for the conversion of demethylmenaquinol (DMKH2) to menaquinol (MKH2) and the conversion of 2-polyprenyl-6-methoxy-1,4-benzoquinol (DDMQH2) to 2-polyprenyl-3-methyl-6-methoxy-1,4-benzoquinol (DMQH2).
  Evidence for the pathway: by sequence model
